Compound: Eucommiol
KEGG compound C17878

Properties
* Formula: C9H16O4
* Exact mass: 188.1049
* Mol weight: 188.22

Cross-references
* CAS: 55930-44-4
* PubChem: 163311877
* KNApSAcK: C00010806
